Organism: Arabidopsis thaliana
Source: PlantGSEA

Genes (12):
- AT1G49960 (Xanthine/uracil permease family protein)
- AT1G65550 (Xanthine/uracil permease family protein)
- AT2G05760 (Xanthine/uracil permease family protein)
- AT2G34190 (Xanthine/uracil permease family protein)
- AT4G38050 (Xanthine/uracil permease family protein)
- AT5G25420 (Xanthine/uracil/vitamin C permease)
- AT5G49990 (Xanthine/uracil permease family protein)
- AT5G62890 (Xanthine/uracil permease family protein)
- NAT12 (nucleobase-ascorbate transporter 12)
- NAT7 (nucleobase-ascorbate transporter 7)
- NAT8 (nucleobase-ascorbate transporter 8)
- PDE135 (Xanthine/uracil permease family protein)

Gene list: NUCLEOBASE_ASCORBATE_TRANSPORTERS,_NAT_FAMILY
Nucleobase ascorbate transporters, NAT family
Collection: other
